solute carrier family 30 (zinc transporter), member 8
KEGG ortholog K14695
Symbol: SLC30A8, ZNT8

Diseases:
* Type 2 diabetes mellitus (H00409)

Functional classification:
* KEGG Orthology (KO) > Brite Hierarchies > Protein families: signaling and cellular processes > Transporters
* Transporters > Solute carrier family (SLC) > SLC30: Zinc efflux transporter

Genes in model organisms:
* Homo sapiens (human): SLC30A8
* Mus musculus (house mouse): Slc30a8
* Rattus norvegicus (rat): Slc30a8
* Danio rerio (zebrafish): slc30a8

Cross-references:
* GO: 0005385
* TC: 2.A.4.3

References:
* Palmiter RD and Huang L. Efflux and compartmentalization of zinc by members of the SLC30 family of solute carriers. Pflugers Arch 447:744-51 (2004) doi:10.1007/s00424-003-1070-7
